One subsystem of Thomas2014 - The effect of aspirin resistance on platelet metabolism (constraint-based modelling) (BioModels MODEL1401290000), a genome-scale metabolic model of an unnamed organism: 21 reactions and 23 genes.

1. isoleucine transaminase, EC 2.6.1.42
   2-Oxoglutarate cytosol + L-Isoleucine cytosol <-> L-Glutamate cytosol + (S)-3-Methyl-2-oxopentanoate cytosol  (cytosol)
   Genes: 586

2. valine transaminase, EC 2.6.1.42, 2.6.1.6
   L-Valine cytosol + 2-Oxoglutarate cytosol <-> L-Glutamate cytosol + 3-Methyl-2-oxobutanoate cytosol  (cytosol)
   Genes: 586

3. 3-hydroxyisobutyryl-CoA hydrolase, mitochondrial, EC 3.1.2.4
   H2O mitochondria + (S)-3-Hydroxyisobutyryl-CoA mitochondria -> H+ mitochondria + Coenzyme A mitochondria + 3-Hydroxy-2-methylpropanoate mitochondria  (mitochondrion)

4. 3-hydroxyisobutyrate dehydrogenase, mitochondrial, EC 1.1.1.31
   3-Hydroxy-2-methylpropanoate mitochondria + Nicotinamide adenine dinucleotide mitochondria <-> Nicotinamide adenine dinucleotide - reduced mitochondria + H+ mitochondria + 2-Methyl-3-oxopropanoate mitochondria  (mitochondrion)
   Genes: 11112

5. malonate-semialdehyde dehydrogenase (acetylating), mitochondrial, EC 1.2.1.18
   Nicotinamide adenine dinucleotide mitochondria + 2-Methyl-3-oxopropanoate mitochondria + Coenzyme A mitochondria -> Nicotinamide adenine dinucleotide - reduced mitochondria + H+ mitochondria + (R)-Methylmalonyl-CoA mitochondria  (mitochondrion)

6. 3-hydroxyacyl-CoA dehydrogenase (2-Methylacetoacetyl-CoA), mitochondrial, EC 1.1.1.178, 1.1.1.35
   Nicotinamide adenine dinucleotide mitochondria + (S)-3-Hydroxy-2-methylbutyryl-CoA mitochondria <-> 2-Methyl-3-acetoacetyl-CoA mitochondria + H+ mitochondria + Nicotinamide adenine dinucleotide - reduced mitochondria  (mitochondrion)
   Genes: 3028

7. acetyl-CoA C-acetyltransferase, mitochondrial, EC 2.3.1.16, 2.3.1.9
   Coenzyme A mitochondria + 2-Methyl-3-acetoacetyl-CoA mitochondria <-> Propanoyl-CoA mitochondria + Acetyl-CoA mitochondria  (mitochondrion)
   Genes: 38

8. Propionyl-CoA carboxylase, mitochondrial, EC 6.4.1.3
   ATP mitochondria + Propanoyl-CoA mitochondria + Bicarbonate mitochondria -> H+ mitochondria + Phosphate mitochondria + ADP mitochondria + (S)-Methylmalonyl-CoA mitochondria  (mitochondrion)
   Genes: 5096 and 5095

9. methylcrotonoyl-CoA carboxylase, mitochondrial, EC 6.4.1.4
   3-Methylbut-2-enoyl-CoA mitochondria + ATP mitochondria + Bicarbonate mitochondria <-> 3-Methylglutaconyl-CoA mitochondria + H+ mitochondria + Phosphate mitochondria + ADP mitochondria  (mitochondrion)
   Genes: 56922 and 64087

10. methylglutaconyl-CoA hydratase (reversible), mitochondrial, EC 4.2.1.18
   H2O mitochondria + 3-Methylglutaconyl-CoA mitochondria <-> Hydroxymethylglutaryl-CoA mitochondria  (mitochondrion)
   Genes: 549

11. methylmalonyl-CoA epimerase/racemase, EC 5.1.99.1
   (R)-Methylmalonyl-CoA mitochondria <-> (S)-Methylmalonyl-CoA mitochondria  (mitochondrion)
   Genes: 84693

12. methylmalonyl-CoA mutase, EC 5.4.99.2
   (R)-Methylmalonyl-CoA mitochondria <-> Succinyl-CoA mitochondria  (mitochondrion)
   Genes: 4594

13. 3-oxoacid CoA-transferase, EC 2.8.3.5
   Acetoacetate mitochondria + Succinyl-CoA mitochondria <-> Acetoacetyl-CoA mitochondria + Succinate mitochondria  (mitochondrion)
   Genes: 5019

14. 2-oxoisovalerate dehydrogenase (acylating; 4-methyl-2-oxopentaoate), mitochondrial, EC 1.2.1, 1.2.1.25
   Nicotinamide adenine dinucleotide mitochondria + 4-Methyl-2-oxopentanoate mitochondria + Coenzyme A mitochondria -> Nicotinamide adenine dinucleotide - reduced mitochondria + CO2 mitochondria + Isovaleryl-CoA mitochondria  (mitochondrion)
   Genes: (594 and 593) and 1629 and 1738

15. acyl-CoA dehydrogenase (isovaleryl-CoA), mitochondrial, EC 1.3.8.4, 1.3.8.7, 1.3.99.10
   Flavin adenine dinucleotide oxidized mitochondria + Isovaleryl-CoA mitochondria -> 3-Methylbut-2-enoyl-CoA mitochondria + Flavin adenine dinucleotide reduced mitochondria  (mitochondrion)
   Genes: 3712

16. 2-oxoisovalerate dehydrogenase (acylating; 3-methyl-2-oxobutanoate), mitochondrial, EC 1.2.1.25
   3-Methyl-2-oxobutanoate mitochondria + Coenzyme A mitochondria + Nicotinamide adenine dinucleotide mitochondria -> Isobutyryl-CoA mitochondria + CO2 mitochondria + Nicotinamide adenine dinucleotide - reduced mitochondria  (mitochondrion)
   Genes: (594 and 593) and 1629 and 1738

17. acyl-CoA dehydrogenase (isobutyryl-CoA), mitochondrial, EC 1.3.8, 1.3.99.3
   Isobutyryl-CoA mitochondria + Flavin adenine dinucleotide oxidized mitochondria -> Flavin adenine dinucleotide reduced mitochondria + 2-Methylprop-2-enoyl-CoA mitochondria  (mitochondrion)
   Genes: 27034 or 34

18. 3-hydroxyacyl-CoA dehydratase (3-hydroxyisobutyryl-CoA) (mitochondria), EC 4.2.1.17
   H2O mitochondria + 2-Methylprop-2-enoyl-CoA mitochondria <-> (S)-3-Hydroxyisobutyryl-CoA mitochondria  (mitochondrion)
   Genes: 3032 and 1892 and 3030

19. 2-oxoisovalerate dehydrogenase (acylating; 3-methyl-2-oxopentanoate), mitochondrial, EC 1.2.1, 1.2.1.25
   Coenzyme A mitochondria + Nicotinamide adenine dinucleotide mitochondria + (S)-3-Methyl-2-oxopentanoate mitochondria -> Nicotinamide adenine dinucleotide - reduced mitochondria + CO2 mitochondria + 2-Methylbutanoyl-CoA mitochondria  (mitochondrion)
   Genes: (594 and 593) and 1629 and 1738

20. acyl-CoA dehydrogenase (2-methylbutanoyl-CoA), mitochondrial, EC 1.3.99.3
   2-Methylbutanoyl-CoA mitochondria + Flavin adenine dinucleotide oxidized mitochondria -> Flavin adenine dinucleotide reduced mitochondria + trans-2-Methylbut-2-enoyl-CoA mitochondria  (mitochondrion)
   Genes: 34 or 36

21. 2-Methylprop-2-enoyl-CoA (2-Methylbut-2-enoyl-CoA), mitochondrial, EC 4.2.1.17
   H2O mitochondria + trans-2-Methylbut-2-enoyl-CoA mitochondria <-> (S)-3-Hydroxy-2-methylbutyryl-CoA mitochondria  (mitochondrion)
   Genes: 3032 and 1892 and 3030

Genes: 38, 34, 36, 3712, 27034, 3032, 1892, 3030, 3028, 11112, 586, 56922, 64087, 549, 84693, 4594, 5019, 594, 593, 1629, 1738, 5096, 5095

Subsystem: Valine, Leucine, and Isoleucine Metabolism